# DDX42
Organism: Homo sapiens
Identifier: Q86XP3
Protein name: ATP-dependent RNA helicase DDX42

Regulation collected from pathway and interaction resources:
E2F4 (Transcription factor E2F4) regulates transcription of DDX42 [HTRIdb; PMID 17531812]
Binding partners, no direction known: RECQL5 [HPRD, SPIKE; PMID 16169070]; SF3B4 [HINT, IntAct; PMID 35271311, 22365833]

Intercellular roles and location: intracellular